Organism: Homo sapiens
EC: 2.7.11.1
Location: Cell membrane; Nucleus; Cytoplasm; Peripheral membrane protein
General function: Involved in protein binding
Specific function: Multidomain scaffolding protein with a role in synaptic transmembrane protein anchoring and ion channel trafficking. Contributes to neural development and regulation of gene expression via interaction with the transcription factor TRB1. Binds to cell-surface proteins, including amyloid precursor protein, neurexins and syndecans. May mediate a link between the extracellular matrix and the actin cytoskeleton via its interaction with syndecan and with the actin/spectrin-binding protein 4.1
Domains: PDZ (PF00595), Guanylate_kin (PF00625), Pkinase (PF00069), SH3_2 (PF07653), L27 (PF02828)

## Associated metabolites
Magnesium; Adenosine triphosphate; ADP

## Gene Ontology
Function: binding; protein serine/threonine kinase activity; protein kinase activity; protein binding; atp binding; adenyl ribonucleotide binding; adenyl nucleotide binding; purine nucleoside binding; nucleoside binding; kinase activity; transferase activity, transferring phosphorus-containing groups; transferase activity; catalytic activity
Process: protein amino acid phosphorylation; metabolic process; phosphorylation; phosphate metabolic process; cellular metabolic process; phosphorus metabolic process

## References
PMID 15489334, PMID 15772651, PMID 17344846, PMID 19012874, PMID 19377476, PMID 9660868, PMID 11003712, PMID 9546224, PMID 18423203, PMID 19165920, PMID 19200522

Protein: Peripheral plasma membrane protein CASK (gene CASK, UniProt O14936, HMDBP08709); also called Calcium/calmodulin-dependent serine protein kinase, Protein lin-2 homolog, hCASK